Organism: Ectopseudomonas mendocina (strain ymp) (Pseudomonas mendocina)

Sub-pathway: UMP from uracil
Step 1 of 1: Uracil phosphoribosyltransferase, gene upp (Pmen_0946), UniProt A4XQU8, EC 2.4.2.9
  UMP + diphosphate = 5-phospho-alpha-D-ribose 1-diphosphate + uracil [RHEA:13017]
  Cofactors: Mg(2+)
  Regulation: Allosterically activated by GTP.
  Evidence for the pathway: by sequence model

Pathway: UMP biosynthesis via salvage pathway (pyrimidine metabolism) in Ectopseudomonas mendocina (strain ymp) (Pseudomonas mendocina).
